MNXR113844: protoheme,hydrogen-donor:oxygen oxidoreductase (beta-methene-oxidizing, hydroxylating)

Reaction: beta-staphylobilin (MNXM1100364) + formaldehyde (MNXM1364673) + Fe(2+) (MNXM1370983) + 5 Acceptor (MNXM8975) + 4 H2O (WATER) = 5 Reduced acceptor (MNXM1102419) + heme b (MNXM249) + 4 O2 (MNXM735438)
Not balanced or not checked.
EC numbers: 1.14.99.48 (heme oxygenase (staphylobilin-producing))

The same reaction in each source database:
- KEGG R10510 (protoheme,hydrogen-donor:oxygen oxidoreductase (beta-methene-oxidizing, hydroxylating)): Heme + 5 Reduced acceptor + 4 Oxygen <=> 15-Oxo-beta-bilirubin + Fe2+ + Formaldehyde + 5 Acceptor + 4 H2O
